One subsystem of iCstr1054FB23 (BioModels MODEL2304270001), a genome-scale metabolic model of Corynebacterium striatum: 28 reactions and 27 genes.

- N2-Acetyl-L-ornithine + H2O -> Acetate + L-Ornithine in the default. Acetylornithine deacetylase (EC 3.5.1.14, 3.5.1.16), encoded by I6I11_12265 or I6I11_13285 or I6I11_05615.
- N2-Acetyl-L-ornithine + L-Glutamate <-> N-Acetyl-L-glutamate + L-Ornithine in the default. Ornithine transacetylase (EC 2.3.1.35), encoded by I6I11_02850.
- N-Acetyl-L-glutamate + ATP -> N-Acetyl-L-glutamyl 5-phosphate + ADP in the default. Acetylglutamate kinase (EC 2.7.2.8), encoded by I6I11_02845.
- N-Acetyl-L-glutamate 5-semialdehyde + NADP+ + Phosphate <-> N-Acetyl-L-glutamyl 5-phosphate + H+ + NADPH in the default. N-acetyl-g-glutamyl-phosphate reductase (EC 1.2.1.38), encoded by I6I11_02855.
- L-Aspartate 4-semialdehyde + NADP+ + Phosphate <-> 4-Phospho-L-aspartate + H+ + NADPH in the default. Aspartate-semialdehyde dehydrogenase (EC 1.2.1.11), encoded by I6I11_10175.
- L-Aspartate + ATP <-> 4-Phospho-L-aspartate + ADP in the default. Aspartate kinase (EC 2.7.2.4), encoded by I6I11_10170.
- (R)-2,3-Dihydroxy-3-methylbutanoate -> 3-Methyl-2-oxobutanoate + H2O in the default. Dihydroxy-acid dehydratase (2,3-dihydroxy-3-methylbutanoate) (EC 4.2.1.9), encoded by I6I11_01710.
- 3-Methyl-2-oxobutanoate + Acetyl-CoA + H2O -> 3-Carboxy-3-hydroxy-4-methylpentanoate + CoA + H+ in the default. 2-isopropylmalate synthase (EC 2.3.3.13), encoded by I6I11_10155.
- 2-Isopropylmaleate + H2O <-> 3-Carboxy-3-hydroxy-4-methylpentanoate in the default. 2-isopropylmalate hydratase (EC 4.2.1.33), encoded by I6I11_01965 and I6I11_01970.
- 2-Oxoglutarate + L-Valine <-> 3-Methyl-2-oxobutanoate + L-Glutamate in the default. Valine transaminase (EC 2.6.1.42, 2.6.1.6), encoded by I6I11_04855.
- 2 Oxoadipate + L-Glutamate <-> L 2 Aminoadipate + 2-Oxoglutarate in the default. 2 aminoadipate transaminase (EC 2.6.1.39), encoded by I6I11_10105.
- N2-Acetyl-L-ornithine + 2-Oxoglutarate <-> N-Acetyl-L-glutamate 5-semialdehyde + L-Glutamate in the default. Acetylornithine transaminase (EC 2.6.1.11), encoded by I6I11_02840.
- Acetyl-CoA + L-Glutamate -> N-Acetyl-L-glutamate + CoA + H+ in the default. N-acetylglutamate synthase (EC 2.3.1.1), no gene assigned.
- 2-Oxoglutarate + L-Alanine <-> L-Glutamate + Pyruvate in the default. L-alanine transaminase (EC 2.6.1.2), encoded by I6I11_07460 or I6I11_00975.
- 2-Oxoglutarate + L-Aspartate <-> L-Glutamate + Oxaloacetate in the default. Aspartate transaminase (EC 2.6.1.1), encoded by I6I11_07460 or I6I11_12780.
- 2-Oxoglutarate + L-Isoleucine <-> (S)-3-Methyl-2-oxopentanoate + L-Glutamate in the default. Isoleucine transaminase (EC 2.6.1.42), encoded by I6I11_04855.
- 2-Oxoglutarate + L-Leucine <-> 4-Methyl-2-oxopentanoate + L-Glutamate in the default. Leucine transaminase (EC 2.6.1.42, 2.6.1.6, 2.6.1.67), encoded by I6I11_04855.
- 2-Oxoglutarate + L-Phenylalanine <-> L-Glutamate + Phenylpyruvate in the default. Phenylalanine transaminase (EC 2.6.1.1, 2.6.1.5, 2.6.1.57, 2.6.1.9), encoded by I6I11_07460 or I6I11_12095 or I6I11_12780.
- 2-Oxoglutarate + L-Tyrosine <-> 3-(4-Hydroxyphenyl)pyruvate + L-Glutamate in the default. Tyrosine transaminase (EC 2.6.1.1, 2.6.1.5, 2.6.1.57, 2.6.1.9), encoded by I6I11_07460 or I6I11_12095 or I6I11_12780.
- Acetyl-CoA + H2O + Oxaloacetate -> Citrate + CoA + H+ in the default. Citrate synthase (EC 2.3.3.1, 2.3.3.16, 2.3.3.3), encoded by I6I11_13415.
- Citrate <-> Isocitrate in the default. Aconitate hydratase (EC 4.2.1.3), encoded by I6I11_02345.
- Isocitrate + NADP+ <-> 2-Oxoglutarate + CO2 + NADPH in the default. Isocitrate dehydrogenase (NADP) (EC 1.1.1.42), encoded by I6I11_12135 or I6I11_12160.
- 2-Oxobutanoate + H+ + Pyruvate -> (S)-2-Aceto-2-hydroxybutanoate + CO2 in the default. 2-aceto-2-hydroxybutanoate synthase (EC 2.2.1.6), encoded by I6I11_12895 or I6I11_01720 or I6I11_01725.
- H+ + 2 Pyruvate -> (S)-2-Acetolactate + CO2 in the default. Acetolactate synthase (EC 2.2.1.6), encoded by I6I11_12895 or (I6I11_01720 and I6I11_01725).
- (R)-2,3-Dihydroxy-3-methylpentanoate -> (S)-3-Methyl-2-oxopentanoate + H2O in the default. Dihydroxy-acid dehydratase (2,3-dihydroxy-3-methylpentanoate) (EC 4.2.1.9), encoded by I6I11_01710.
- 3-Carboxy-2-hydroxy-4-methylpentanoate + NAD+ -> 3-Carboxy-4-methyl-2-oxopentanoate + H+ + NADH in the default. 3-isopropylmalate dehydrogenase (EC 1.1.1.85), encoded by I6I11_01850.
- 3-Carboxy-4-methyl-2-oxopentanoate + H+ -> 4-Methyl-2-oxopentanoate + CO2 in the default. 2-Oxo-4-methyl-3-carboxypentanoate decarboxylation (EC 1.1.1.85), spontaneous (no gene).
- 3-Carboxy-2-hydroxy-4-methylpentanoate <-> 2-Isopropylmaleate + H2O in the default. 3-isopropylmalate dehydratase (EC 4.2.1.33), encoded by I6I11_01965 and I6I11_01970.

Genes: I6I11_10105, I6I11_02845, I6I11_12895, I6I11_01720, I6I11_01725, I6I11_12265, I6I11_13285, I6I11_05615, I6I11_02345, I6I11_02840, I6I11_02855, I6I11_07460, I6I11_00975, I6I11_10175, I6I11_10170, I6I11_12780, I6I11_13415, I6I11_01710, I6I11_12135, I6I11_12160, I6I11_04855, I6I11_01850, I6I11_01965, I6I11_01970, I6I11_10155, I6I11_02850, I6I11_12095

Subsystem: 2-Oxocarboxylic acid metabolism